# 3-Dehydro-4-phospho-D-erythronate
KEGG compound C21610

## Properties
  Formula: C4H7O8P
  Exact mass: 213.9879
  Mol weight: 214.07

## Reactions
  ATP + 3-Dehydro-L-threonate <=> ADP + 3-Dehydro-4-phospho-D-erythronate (R11707, EC 2.7.1.217)
  3-Dehydro-4-phospho-D-erythronate <=> Glycerone phosphate + CO2 (R11717, EC 4.1.1.104)

## Cross-references
  PubChem: 340125668
